fzd2 (ZFIN:ZDB-GENE-990415-224)
Organism: Danio rerio
Type: Gene Ontology causal activity model

Annotated activities:
- fzd2 acts causally upstream of or within heart looping [mutant phenotype: PMID 17013396]
- fzd2 acts causally upstream of or within cell migration [mutant phenotype: PMID 16246260]
- fzd2 acts causally upstream of or within convergent extension involved in gastrulation [mutant phenotype: PMID 12676324]
- fzd2 acts causally upstream of or within heart jogging [mutant phenotype: PMID 17013396]
- fzd2 acts causally upstream of or within determination of left/right symmetry [mutant phenotype: PMID 17013396]
- fzd2 acts causally upstream of or within non-canonical Wnt signaling pathway (part of heart development) [mutant phenotype: PMID 17013396]
- fzd2 acts causally upstream of or within Wnt signaling pathway, calcium modulating pathway [genetic interaction: PMID 16246260]
- fzd2 acts causally upstream of or within sensory epithelium regeneration [expression pattern: PMID 21911394]
- fzd2 acts causally upstream of or within endocrine pancreas development [mutant phenotype: PMID 16246260]
- fzd2 acts causally upstream of or within cilium assembly [mutant phenotype: PMID 17013396]
Other statements:
- fzd2 (located in plasma membrane) [direct assay: PMID 20660632]